# thymidine
Type: small molecule
Organism: Homo sapiens
Identifier: CHEBI:17748

Curated causal relations that act on it:
1. TYMP (Thymidine phosphorylase) up-regulates the quantity of thymidine (small molecule) by chemical modification.
  Evidence (PMID 24407036; Homo sapiens): Human Thymidine Phosphorylase (HTP), also known as the platelet-derived endothelial cell growth factor (PD-ECGF) or gliostatin, catalyzes the reversible phosphorolysis of thymidine (dThd) to thymine and 2-deoxy-α-d-ribose-1-phosphate (2dR1P). HTP is a key enzyme in the pyrimidine salvage pathway involved in dThd homeostasis in cells.
2. thymine (small molecule) up-regulates the quantity of thymidine (small molecule) as its precursor.
  Evidence (PMID 24407036; Homo sapiens): Human Thymidine Phosphorylase (HTP), also known as the platelet-derived endothelial cell growth factor (PD-ECGF) or gliostatin, catalyzes the reversible phosphorolysis of thymidine (dThd) to thymine and 2-deoxy-α-d-ribose-1-phosphate (2dR1P). HTP is a key enzyme in the pyrimidine salvage pathway involved in dThd homeostasis in cells.
3. TK2 (Thymidine kinase 2, mitochondrial) down-regulates the quantity of thymidine (small molecule) by chemical modification.
  Evidence (PMID 25215937; Homo sapiens): Thymidine kinase 2 (TK2, EC 27.1.21) catalyzes the transfer of the γ-phosphate group from ATP to the 5′-hydroxyl group of thymidine (dT), deoxycytidine (dC), or deoxyuridine (dU) to form their corresponding monophosphates.